Relations of Homo sapiens D-glucopyranose 6-phosphate in HumanCyc, through Pathway Commons
The pairs below are inferred automatically from reactions and complexes. Any citations are for those, not for the pair itself.

D-glucopyranose 6-phosphate is produced from ADP(3-).